EC 3.5.1.10, formyltetrahydrofolate deformylase (SABIO-RK enzyme)
Other names: 10-formyltetrahydrofolate amidohydrolase
Class: Hydrolases > Acting on carbon-nitrogen bonds, other than peptide bonds > In linear amides

Reactions measured:
- H2O + 10-Formyltetrahydrofolate <-> Formate + 5,6,7,8-Tetrahydrofolate